nodal
KEGG ortholog K04666
Symbol: NODAL

Pathways:
* Cytokine-cytokine receptor interaction (map04060)
* TGF-beta signaling pathway (map04350)
* Signaling pathways regulating pluripotency of stem cells (map04550)

Diseases:
* Heterotaxy (H00632)

Functional classification:
* KEGG Orthology (KO) > Brite Hierarchies > Protein families: signaling and cellular processes > Cytokines and neuropeptides
* Cytokines and neuropeptides > Cytokines > Transforming growth factors (RSTK binding)

Genes in model organisms:
* Homo sapiens (human): NODAL
* Mus musculus (house mouse): Nodal
* Rattus norvegicus (rat): Nodal
* Danio rerio (zebrafish): spaw, ndr1

References:
* Zhou X et al. Nodal is a novel TGF-beta-like gene expressed in the mouse node during gastrulation. Nature 361:543-7 (1993) PMID:8429908
